The Major Facilitator Superfamily (MFS) (TC 2.A.1)
==================================================

Transporter Classification Database family. Class 2: Electrochemical Potential-driven Transporters; subclass 2.A: Porters (uniporters, symporters, antiporters). Superfamily: Major Facilitator (MFS) Superfamily.

The MFS is a very old, large and diverse superfamily that includes millions of sequenced members. They catalyze uniport, solute:cation (H+, but seldom Na+) symport and/or solute:H+ or solute:solute antiport. Most are of 400-600 amino acyl residues in length and possess either 12, 14, or occasionally, 24 transmembrane α-helical spanners (TMSs). The mechanistic principles applicable to all MFS carriers have been summarized by Law et al (2008), while Zhang et al. 2015 considered the interaction between protonation and the negative-inside membrane potential. Functional roles of the conserved sequence motifs were also discussed in the context of the 3D structures. Transporters can be modified posttranslationally by phsophorylation, ubiquitination, glycosylation and/or palmitoylation (Czuba et al. 2018). The mammalian proteins have been analyzed from phylogenetic standpoints, revealing three major groups with differing conserved residues (Jia et al. 2019). Proteins of different topologies were also identified. Hu et al. 2020 reviewed the main substrates and functions of SLCs that are expressed in the brain, with an emphasis on selected SLCs that are important physiologically, pathologically, and pharmacologically in the blood-brain barrier, astrocytes, and neurons. The glucose (hexose) transporters, GLUTs, TC# 2.A.1.1, have been reviewed (Holman 2020; Ismail and Tanasova 2022). Single-molecule FRET studies of membrane transport proteins has revealed their conformational flexibilities (Löw et al. 2021). All MFS porters have the MFS fold (Ferrada and Superti-Furga 2022). Anagnostakis et al. 2023 discuss the key structural and functional characteristics of SLC family members involved in glioma pathogenesis, and active ion transmembrane transporter activities were overrepresented in patients with Alzheimer's disease (D'Angiolini et al. 2023). Similarly, Parkinson's disease involves activation of ion transporters via the Leucine Rich Repeat Kinase 2 (LRRK2) in miroglia of mice (Nazish et al. 2023). Differentially expressed SLC transcripts in phagocytes (macrophages, dendritic cells, and neutrophils) have been identified, compared to adaptive immune cells; new potential immune cell markers based on SLC expressionhave been revealed; and user-friendly online tools for researchers to explore SLC genes of interesthave been created (Aaes et al. 2023). The motions of transport systems have been documented (Loland et al. 2023). .The 24 TMS MFS permease, NarK, of Paracoccus pantotrophus has two 12 TMS domains, NarK1 and NarK2, both of which are required for normal nitrate uptake. NarK1 catalyzes NO3-:H+ symport, dependent on the pmf, while NarK2 catalyzes NO3-:NO2- antiport, independently of the pmf (Wood et al., 2002). Thus, the protein is a fusion protein of two homologous but distinct MFS permeases. Various mechanisms for importing sugars needed to create cellular homeostasis and survival in several kinds of cells have been reviewed (Carbó and Rodríguez 2023). A cryo-EM method has been applied to four MFS transporters, including NorA of S. aureus, GlpT of E. coli, Bmr of B. subtilis, and Blt of B. subtilis, supporting the use of a rigid linker between the transporter and a rigid fiducial marker (BRIL domain) for structural determination (Xie et al. 2025). A perspective outlines key challenges in studying SLC biology and proposes an evidence-based framework for defining SLC substrates (Khan et al. 2025).

MFS permeases exhibit specificity for sugars, polyols, drugs, neurotransmitters, Krebs cycle metabolites, phosphorylated glycolytic intermediates, amino acids, peptides, osmolites, siderophores (efflux), iron-siderophores (uptake), nucleosides, organic anions, inorganic anions, etc. They are found ubiquitously in all three kingdoms of living organisms. Among the yeast MFS MDR transporters, the DHA2 family (TC 2.A.1.3) is more variable between species than the DHA1 family (TC 2.A.1.2) (Gbelska et al. 2006). Genome-wide analysis of 40 Major Facilitator Superfamily members and their expression in response of poplar to Fusarium oxysporum infection has been published (Diao et al. 2021). Nano-targeted delivery systems have been created to overcome the main drawbacks of conventional drug treatment, including insufficient stability and solubility, lack of transmembrane transport, short circulation time, and undesirable toxic effects. These systems have been reviewed (Cheng et al. 2023). A new method allows modeling of multiple conformational states of SLC proteins generally (Swapna et al. 2024), and computational chemistry has been used for structure-based SLC drug design (Tu et al. 2024). The Blood-brain Barrier (BBB) has been examined for SLC transporters (Ozgür et al. 2023). Co-expression patterns of SLC transporter genes associated with the immune landscape and clinical outcomes in gastric cancerhave been identified (Zhang et al. 2023). TICBase integrates data on drug and environmental chemical interactions with mammalian drug transporters (Michel et al. 2023).

One member of the DHA2 family with 14 TMSs, the TetL Me2·tetracycline:H+ antiporter of B. subtilis (TC #2.A.1.3.16), which also exhibits monovalent ion antiport activity, can be converted to a monovalent cation (Na+, K+, H+) antiporter with no tetracycline transport activity by deletion of TMSs 7 and 8, the two central and extra TMSs (Jin et al., 2001). Genome analyses of MFS permeases have been published (Lorca et al., 2007). Ru-based metalloantibiotics (RuN) modified with a nitrothiophene moiety can target both Gram - and Gram+ bacterial efflux pump (Song et al. 2025). Membrane transporters in Plants that are key players in abiotic and biotic stress tolerance have been reviewed (Sharma et al. 2025).

A 6.5 Å resolution structure for the MFS permease, OxlT (TC #2.A.1.11.1) was obtained in early studies (Heymann et al., 2001; Hirai et al., 2002) which shows the positions of the transmembrane α-helices but does not allow assignment of the TMS # to these helices. Molecular modeling (Hirai et al., 2003) led to the suggestion that the 12 TMS protein arose from a 3 TMS element by two successive duplication events. The same suggestion resulted from sequence comparisons showing that the primordial 3 TMS element may have arisen from a VIC family (TC #1.A.1) 2 TMS channel-forming unit Hvorup & Saier, (2002).This conclusion has been extensively confirmed in several more recent studies.

The high-resolution 3-dimensional structures (3.3 and 3.5 Å resolution) of the glycerol-3-P:P antiporter (GlpT; TC #2.A.1.4.3) and the lactose:H+ symporter (LacY; TC #2.A.1.5.1), respectively (Huang et al., 2003 and Abramson et al., 2003, respectively; see also Locher et al., 2003; Guan et al., 2007) have been determined. These structures reveal the 2-fold symmetry expected, based on sequence similarity of the two halves. The substrate pathway is predicted to exist between the two halves of the permeases using an alternating access mechanism with a single substrate binding site (Huang et al., 2003). This mechanism is termed a 'rocker switch' type of movement. Several putative mechanisms involving MFS and other types of transporters underly etridiazole (EDZ)-induced developmental deformities in Zebrafish (Vasamsetti et al. 2023).

As suggested above, MFS symporters and antiporters are believed to operate via a single binding site, alternating-access mechanism that involves a rocker-switch type movement of the two halves of the protein (Law et al., 2008). In the sn-glycerol-3-phosphate transporter (GlpT) from Escherichia coli, the substrate-binding site is formed by several charged residues and a histidine that can be protonated. Salt-bridge formation and breakage are involved in the conformational changes of the protein during transport (Law et al., 2008).

Vesicular glutamate transporters (VGLUTs [2.A.1.14.13, 2.A.1.14.16, etc.]) are responsible for the vesicular storage of L-glutamate and play an essential role in glutamatergic signal transmission in the central nervous system. VGLUT2 facilitates L-glutamate uptake in a membrane potential (ΔΨ)-dependent fashion. Uptake exhibited an absolute requirement for ~4 mM Cl- and was sensitive to Evans blue, but was insensitive to D,L-aspartate. VGLUT2s with mutations in the transmembrane-located residues Arg184, His128, and Glu191 showed a dramatic loss in L-glutamate transport activity. VGLUT2 appears to possess two intrinsic transport machineries that are independent of each other: a ΔΨ-dependent L-glutamate uptake and a Na+-dependent Pi uptake (Juge et al., 2006). VGLUTs (TC# 2.A.1.14) and EAATs (TC# 2.A.23.2) may be potential targets in the treatment of Parkinson's Disease (PD). VGLUTs and EAATs can be used as clinical drug targets to achieve better efficacy (Li et al. 2021).

Trichoderma spp. are avirulent, fungal, opportunistic plant symbionts present in nearly all climatic soils. These Trichoderma strains produce secondary metabolites that are potent bio-control agents against microbial pathogens and also can be plant growth promoters. The MFS includes a large proportion of efflux-pumps which are linked with membrane transport of these secondary metabolites in T. reesei (Chaudhary et al. 2016). Many of these export drugs such an anticancer agents and antibiotics. A comprehensive review of the classes of efflux pump inhibitors from various sources, highlighting their structure-activity relationships, which can be useful for medicinal chemists in the pursuit of novel efflux pump inhibitors has appeared (Durães et al. 2018).

The generalized transport reactions catalyzed by MFS porters are: (1) Uniport: S (out) ⇌ S (in) (2) Symport: S (out) + [H+ (or Na+)] (out) ⇌ S (in) + [H+ (or Na+)] (in) (3) Antiport: S1 (out) + S2 (in) ⇌ S1 (in) + S2 (out) (S1 may be H+ or a solute)